Pathway: polypeptide chain elongation
Organism: Nitrosomonas europaea (strain ATCC 19718 / CIP 103999 / KCTC 2705 / NBRC 14298)

Class: Protein biosynthesis

Member: Elongation factor P, gene efp (NE0897), UniProt Q82W02
  Location: Cytoplasm
  Function: Involved in peptide bond synthesis. Stimulates efficient translation and peptide-bond synthesis on native or reconstituted 70S ribosomes in vitro. Probably functions indirectly by altering the affinity of the ribosome for aminoacyl-tRNA, thus increasing their reactivity as acceptors for peptidyl transferase.
  Evidence for the pathway: by sequence model
